MNXR155353: Excretion of carboxy-gliclazide into hepatic vein

Reaction: Carboxy-gliclazide (MNXM744664) [side 1] = Carboxy-gliclazide (MNXM744664) [side 2]
Mass and charge balanced. Transport between compartments.
Compounds:
- Carboxy-gliclazide (MNXM744664; biggM:crglz), C15H19N3O5S, charge 0, SMILES O=C(NN1CC2CCCC2C1)NS(=O)(=O)C1=CC=C(C(=O)O)C=C1

The same reaction in each source database:
- BiGG CRGLZitr: Carboxy-gliclazide [cytosol] = Carboxy-gliclazide [endoplasmic reticulum]
- BiGG CRGLZtev (Excretion of carboxy-gliclazide into hepatic vein): Carboxy-gliclazide [extracellular] = Carboxy-gliclazide [cytosol]
- BiGG EX_crglz_e (Exchange reaction for carboxy-gliclazide in hepatic vein): Carboxy-gliclazide [model boundary] = Carboxy-gliclazide [extracellular]
